LY9 (lymphocyte antigen 9)
Signalling relations curated in SPIKE. Organism: Homo sapiens.

Interacts with: AP2M1 (IP) [PMID 16713569]